Organism: Homo sapiens
Type: enzyme
EC: 2.5.1.18, 1.8.5.1, 1.20.4.2
General function: Involved in glutathione transferase activity
Specific function: Exhibits glutathione-dependent thiol transferase activity. Has high dehydroascorbate reductase activity and may contribute to the recycling of ascorbic acid. Participates in the biotransformation of inorganic arsenic and reduces monomethylarsonic acid (MMA).
Domains: GST_N (PF02798)

Reactions:
RX+Glutathione = HX+R-S-glutathione (experimental data)
RX+Glutathione = Halide + R-S-Glutathione (experimental data; R03522)
Naphthalene epoxide + Glutathione = (1R)-Hydroxy-(2R)-glutathionyl-1,2-dihydronaphthalene (experimental data; R07002)
(1S,2R)-Naphthalene 1,2-oxide + Glutathione = (1R)-Glutathionyl-(2R)-hydroxy-1,2-dihydronaphthalene (experimental data; R07003)
(1S,2R)-Naphthalene 1,2-oxide + Glutathione = (1S)-Hydroxy-(2S)-glutathionyl-1,2-dihydronaphthalene (experimental data; R07004)
1-Nitronaphthalene-7,8-oxide + Glutathione = 1-Nitro-7-hydroxy-8-glutathionyl-7,8-dihydronaphthalene (experimental data; R07023)
1-Nitronaphthalene-7,8-oxide + Glutathione = 1-Nitro-7-glutathionyl-8-hydroxy-7,8-dihydronaphthalene (experimental data; R07024)
1-Nitronaphthalene-5,6-oxide + Glutathione = 1-Nitro-5-hydroxy-6-glutathionyl-5,6-dihydronaphthalene (experimental data; R07025)
1-Nitronaphthalene-5,6-oxide + Glutathione = 1-Nitro-5-glutathionyl-6-hydroxy-5,6-dihydronaphthalene (experimental data; R07026)
Bromobenzene-3,4-oxide + Glutathione = 3,4-Dihydro-3-hydroxy-4-S-glutathionyl bromobenzene (experimental data; R07069)
Bromobenzene-2,3-oxide + Glutathione = 2,3-Dihydro-2-S-glutathionyl-3-hydroxy bromobenzene (experimental data; R07070)
Benzo[a]pyrene-4,5-oxide + Glutathione = 4,5-Dihydro-4-hydroxy-5-S-glutathionyl-benzo[a]pyrene (experimental data; R07083)
reaction R07084 (experimental data)
2,2-Dichloroacetaldehyde + Glutathione = S-(2,2-Dichloro-1-hydroxy)ethyl glutathione (experimental data; R07091)
reaction R07092 (experimental data)
reaction R07093 (experimental data)
2-(S-Glutathionyl)acetyl chloride + Glutathione = 2-(S-Glutathionyl)acetyl glutathione + Hydrochloric acid (experimental data; R07094)
reaction R07100 (experimental data)
reaction R07113 (experimental data)
reaction R07116 (experimental data)
reaction R08280 (experimental data)
2,3-Epoxyaflatoxin B1 + Glutathione = Aflatoxin B1exo-8,9-epoxide-GSH (experimental data; R09409)

Associated metabolites:
Glutathione (PMID 17139284, 17016423, 16399380, 17226937, 12618591); Sulfate; Water; Hydrochloric acid; Dehydroascorbic acid; Oxidized glutathione; Ascorbic acid; Methylarsonate; Methylarsonite; Naphthalene epoxide; (1R)-Hydroxy-(2R)-glutathionyl-1,2-dihydronaphthalene; (1S,2R)-Naphthalene 1,2-oxide; (1R)-Glutathionyl-(2R)-hydroxy-1,2-dihydronaphthalene; (1S)-Hydroxy-(2S)-glutathionyl-1,2-dihydronaphthalene; 1-Nitronaphthalene-7,8-oxide; 1-Nitro-7-hydroxy-8-glutathionyl-7,8-dihydronaphthalene; 1-Nitro-7-glutathionyl-8-hydroxy-7,8-dihydronaphthalene; 1-Nitronaphthalene-5,6-oxide; 1-Nitro-5-hydroxy-6-glutathionyl-5,6-dihydronaphthalene; 1-Nitro-5-glutathionyl-6-hydroxy-5,6-dihydronaphthalene; Bromobenzene-3,4-oxide; 3,4-Dihydro-3-hydroxy-4-S-glutathionyl bromobenzene; Bromobenzene-2,3-oxide; 2,3-Dihydro-2-S-glutathionyl-3-hydroxy bromobenzene; Benzo[a]pyrene-4,5-oxide; 4,5-Dihydro-4-hydroxy-5-S-glutathionyl-benzo[a]pyrene; Benzo[a]pyrene-7,8-diol; 7,8-Dihydro-7-hydroxy-8-S-glutathionyl-benzo[a]pyrene; 2,2-Dichloroacetaldehyde; S-(2,2-Dichloro-1-hydroxy)ethyl glutathione; 1,1-Dichloroethylene epoxide; 2-(S-Glutathionyl)acetyl chloride; Chloroacetyl chloride; S-(2-Chloroacetyl)glutathione; 2-(S-Glutathionyl)acetyl glutathione; Trichloroethylene; S-(1,2-Dichlorovinyl)glutathione; 1,2-Dibromoethane; Hydrogen Ion; Glutathione episulfonium ion; Bromide; 2-Bromoacetaldehyde; S-(Formylmethyl)glutathione; Aldophosphamide; 4-Glutathionyl cyclophosphamide; 2,3-Epoxyaflatoxin B1; Aflatoxin B1exo-8,9-epoxide-GSH

Pathways:
5-oxoprolinase deficiency (SMP00500); 5-Oxoprolinuria (SMP00143); Chemical carcinogenesis - DNA adducts (map05204); Drug metabolism - cytochrome P450 (map00982); Gamma-glutamyl-transpeptidase deficiency (SMP00501); Gamma-Glutamyltransferase Deficiency (SMP00183); Glutathione metabolism (map00480); Glutathione metabolism (map00480); Glutathione Synthetase Deficiency (SMP00337); Metabolism of xenobiotics by cytochrome P450 (map00980)

Gene Ontology:
Biological process: xenobiotic metabolic process; cellular response to arsenic-containing substance; L-ascorbic acid metabolic process
Cellular component: cytosol; cytoplasm
Component: cytoplasm; intracellular part; cell part
Function: transferase activity; transferase activity, transferring alkyl or aryl (other than methyl) groups; glutathione transferase activity; catalytic activity
Molecular function: glutathione dehydrogenase (ascorbate) activity; glutathione transferase activity; methylarsonate reductase activity
Process: metabolic process

References:
PMID 14702039, PMID 15489334, PMID 15164054, PMID 12618591

Protein: Glutathione S-transferase omega-2 (gene GSTO2, UniProt Q9H4Y5, HMDBP00831, locus 10q25.1); also called GSTO-2, Glutathione S-transferase omega 2-2, Glutathione-dependent dehydroascorbate reductase, Monomethylarsonic acid reductase, GSTO 2-2, MMA(V) reductase